Automatic matches of the figure's words to Homo sapiens gene names (unchecked): TSPO, STAR, CYP11A1

Caption: Steroidogenesis pathway: Steroids are in bold; enzymes and cholesterol transport proteins are in italics. Enzyme abbreviations: cytochrome P450 side-chain cleavage=CYP11A1; cytochrome P450 17α-hydroxylase/C17,20 lyase=CYP17; 3β–hydroxysteroid dehydrogenase/Δ5-Δ4 isomerase=3β-HSD; 17β-hydroxysteroid dehydrogenase=17β-HSD; cytochrome P450 19A1 =CYP19 (“aromatase”). Cholesterol transport protein abbreviations: translocator protein (previously known as the peripheral-type benzodiazepine receptor)=TSPO; steroidogenic acute regulatory protein = StAR.
Paper: Neurosteroid production in the songbird brain: a re-evaluation of core principles. Sarah E. London, et al. Front Neuroendocrinol. ;30(3):302-314. PMC2724309, F2
Pathway figure: Steroidogenesis pathway: Steroids are in bold; enzymes and cholesterol transport proteins are in italics
